MIR520A (Homo sapiens): relations recorded in Comparative Toxicogenomics Database

MIR520A is affected by Carbon [PMID 26068961].